Organism: Homo sapiens
Source: DisGeNet, disease

Members (12):
- ABCC2, CCK, CHD8, CSF3, EDN1, GAST, KEAP1, MTHFR, MTR, MYLK, NFE2L2, POMC

Category: Cholera Infantum